pheophorbide a transporter (3-hydroxy-3-methylglutaryl-CoA transporter, ?, UniProt Z0Z000)

Organism: Arabidopsis thaliana

Function:
3-hydroxy-3-methylglutaryl-CoA transporter is a predicted transporter localized to the mitochondria inner membrane that is theorized to import 3-hydroxy-3-methylglutaryl-CoA into the mitochondrial matrix from the cytosol.

Transport:
pheophorbide a: Chloroplast => Cytosol; transporter in Chloroplast